RHEA:64968: dUTP + H2O = dUDP + phosphate + H(+)

Left side:
- dUTP [dUTP(4−)]: CHEBI:61555; formula C9H11N2O14P3, charge -4; SMILES O=c1ccn([C@H]2C[C@H](O)[C@@H](COP(=O)([O-])OP(=O)([O-])OP(=O)([O-])[O-])O2)c(=O)[nH]1
- H2O [water]: CHEBI:15377; formula H2O, charge 0; SMILES O
Right side:
- dUDP [dUDP(3−)]: CHEBI:60471; formula C9H11N2O11P2, charge -3; SMILES O=c1ccn([C@H]2C[C@H](O)[C@@H](COP(=O)([O-])OP(=O)([O-])[O-])O2)c(=O)[nH]1
- phosphate [hydrogenphosphate]: CHEBI:43474; formula HO4P, charge -2; SMILES O=P([O-])([O-])O
- H(+) [hydron]: CHEBI:15378; formula H, charge 1; SMILES [H+]
Reaction SMILES (left to right): O=C1C=CN([C@H]2C[C@H](O)[C@@H](COP(=O)([O-])OP(=O)([O-])OP(=O)([O-])[O-])O2)C(=O)N1.[H]O[H]>>O=C1C=CN([C@H]2C[C@H](O)[C@@H](COP(=O)([O-])OP(=O)([O-])[O-])O2)C(=O)N1.O=P([O-])([O-])O.[H+]
Status: approved, chemically balanced.
Cross-references: MetaCyc RXN-14219; KEGG R02330
Comment: RHEA:64968 part of RHEA:64964
Specific form of: a 2'-deoxyribonucleoside 5'-triphosphate + H2O = a 2'-deoxyribonucleoside 5'-diphosphate + phosphate + H(+) (RHEA:64916)

Literature: PMID:15576788
